MNXR190634: 2-Oxogluterate dehydrogenase

Reaction: NADH (MNXM10) + succinyl-CoA (MNXM1104774) + CO2 (MNXM13) = 2-oxoglutarate (MNXM1368744) + CoA (MNXM727276) + NAD(+) (MNXM8)
Mass and charge balanced.
Compounds:
- NADH (MNXM10; chebi:57945), C21H27N7O14P2, charge -2, SMILES NC(=O)C1=CN([C@@H]2O[C@H](COP(=O)([O-])OP(=O)([O-])OC[C@H]3O[C@@H](N4C=NC5=C4N=CN=C5N)[C@H](O)[C@@H]3O)[C@@H](O)[C@H]2O)C=CC1
- succinyl-CoA (MNXM1104774; chebi:57292), C25H35N7O19P3S, charge -5, SMILES CC(C)(COP(=O)([O-])OP(=O)([O-])OC[C@H]1O[C@@H](N2C=NC3=C2N=CN=C3N)[C@H](O)[C@@H]1OP(=O)([O-])[O-])[C@@H](O)C(=O)NCCC(=O)NCCSC(=O)CCC(=O)[O-]
- CO2 (MNXM13; chebi:16526), CO2, charge 0, SMILES O=C=O
- 2-oxoglutarate (MNXM1368744; chebi:16810), C5H4O5, charge -2, SMILES O=C([O-])CCC(=O)C(=O)[O-]
- CoA (MNXM727276; chebi:57287), C21H32N7O16P3S, charge -4, SMILES CC(C)(COP(=O)([O-])OP(=O)([O-])OC[C@H]1O[C@@H](N2C=NC3=C2N=CN=C3N)[C@H](O)[C@@H]1OP(=O)([O-])[O-])[C@@H](O)C(=O)NCCC(=O)NCCS
- NAD(+) (MNXM8; chebi:57540), C21H26N7O14P2, charge -1, SMILES NC(=O)C1=CC=C[N+]([C@@H]2O[C@H](COP(=O)([O-])OP(=O)([O-])OC[C@H]3O[C@@H](N4C=NC5=C4N=CN=C5N)[C@H](O)[C@@H]3O)[C@@H](O)[C@H]2O)=C1
EC numbers: 1.2.1.105 (2-oxoglutarate dehydrogenase system); 1.2.1.52 (Deleted entry); 1.2.1.M9; 1.2.4.2 (oxoglutarate dehydrogenase (succinyl-transferring)); 1.2.4.4 (3-methyl-2-oxobutanoate dehydrogenase (2-methylpropanoyl-transferring)); 1.8.1.4 (dihydrolipoyl dehydrogenase); 2.3.1.168 (dihydrolipoyllysine-residue (2-methylpropanoyl)transferase); 2.3.1.61 (dihydrolipoyllysine-residue succinyltransferase)

The same reaction in each source database:
- BiGG AKGDH (2-Oxogluterate dehydrogenase): CO2 CO2 + Nicotinamide adenine dinucleotide - reduced + Succinyl-CoA = 2-Oxoglutarate + Coenzyme A + Nicotinamide adenine dinucleotide
- BiGG AKGDm (2-oxoglutarate dehydrogenase): CO2 CO2 + Nicotinamide adenine dinucleotide - reduced + Succinyl-CoA = 2-Oxoglutarate + Coenzyme A + Nicotinamide adenine dinucleotide
- KEGG R08549 (2-oxoglutarate:NAD+ 2-oxidoreductase (CoA-succinylating); 2-oxoglutarate dehydrogenase complex): 2-Oxoglutarate + CoA + NAD+ <=> Succinyl-CoA + CO2 + NADH + H+
- MetaCyc 2OXOGLUTARATEDEH-RXN (2-oxoglutarate dehydrogenase complex; 2-oxoglutarate dehydrogenation; alpha-ketoglutarate oxidative decarboxylation): 2-oxoglutarate + coenzyme A + NAD+ => succinyl-CoA + CO2 + NADH
- Rhea 27786: 2-oxoglutarate + NAD(+) + CoA = succinyl-CoA + CO2 + NADH
- SABIO-RK 8163: NAD+ + Coenzyme A + 2-Oxoglutarate = NADH + H+ + CO2 + Succinyl-CoA
- ModelSEED rxn08094 (2-Oxoglutarate dehydrogenase complex; 2-Oxogluterate dehydrogenase; 2-oxoglutarare dehydrogenase system; 2-oxoglutarate dehydrogenase complex; 2-oxoglutarate dehydrogenation; Alpha-ketoglutarate dehydrogenase; R08549; alpha-ketoglutarate oxidative decarboxylation): NAD + CoA + 2-Oxoglutarate = NADH + CO2 + Succinyl-CoA
- ModelSEED rxn17745 (2-oxoglutarate dehydrogenase complex; 2-Oxoglutarate dehydrogenase complex; 2-Oxogluterate dehydrogenase; 2-oxoglutarare dehydrogenase system; 2-oxoglutarate dehydrogenation; 2OXOGLUTARATEDEH-RXN.m; Alpha-ketoglutarate dehydrogenase; alpha-ketoglutarate oxidative decarboxylation): NAD + CoA + 2-Oxoglutarate = NADH + CO2 + Succinyl-CoA
- VMH AKGDH: 2-Oxoglutarate + Coenzyme A + Nicotinamide adenine dinucleotide => Carbon dioxide + Nicotinamide adenine dinucleotide - reduced + Succinyl-CoA
- VMH AKGDm: 2-Oxoglutarate + Nicotinamide adenine dinucleotide + Coenzyme A => Nicotinamide adenine dinucleotide - reduced + Carbon dioxide + Succinyl-CoA
- VMH AKGS: Nicotinamide adenine dinucleotide - reduced + Carbon dioxide + Succinyl-CoA => Nicotinamide adenine dinucleotide + 2-Oxoglutarate + Coenzyme A
